# Human immunodeficiency virus 1 (HIV-1)
KEGG network variation map nt06161, Homo sapiens
Category: Disease view; Viral infection

[Members]
- TLR1/2/4-NFKB signaling pathway (N00435): (TLR1,TLR2,TLR4) -> (TIRAP+MYD88) -> (IRAK4+IRAK1) -> (TRAF6+TAK1+TAB2) -> IKK -> NFKBIA -> NFKB => (TNF,IL6,IL12A,IL12B)
- HIV Tat to TLR2/4-NFKB signaling pathway (N00436): Tat -> NFKB => (TNF,IFNA,IFNB1)
- HIV Vpu to TLR2/4-NFKB signaling pathway (N00437): Vpu -| NFKB
- TLR2/4-MAPK signaling pathway (N00438): (TLR2,TLR4) -> (TIRAP+MYD88) -> (IRAK4+IRAK1) -> (TRAF6+TAK1+TAB2) -> (MEK,MKK3/6,MKK4/7) -> (ERK,p38,JNK) -> AP1
- HIV Nef to TLR2/4-MAPK signaling pathway (N00439): Nef -| ERK
- cGAS-STING signaling pathway (N00395): DNA -> CGAS -> cGAMP -> STING1 -> TBK1 -> IRF3 => (IFNA,IFNB)
- HIV Vpu/Vif/Vpr to cGAS-STING signaling pathway (N00440): (Vpu,Vif,Vpr) -| IRF3
- TNF-JNK signaling pathway (N00446): TNF -> TNFRSF1A -> (RIPK1+TRADD+TRAF2/5) -> (TAK1+TAB1/2) -> MKK4/7 -> JNK -> AP1
- HIV Vpr/Tat to TNF-JNK signaling pathway (N00447): (Vpr,Tat) -> JNK -> AP1
- TNF-p38 signaling pathway (N00444): TNF -> TNFRSF1A -> (RIPK1+TRADD+TRAF2/5) -> (TAK1+TAB1/2) -> MKK3/6 -> MAPK14 -> MSK1/2 -> CREB
- HIV Tat/Nef to TNF-p38 signaling pathway (N00445): (Tat,Nef) -> MAPK14
- TNF-NFKB signaling pathway (N00151): TNF -> TNFRSF1A -> (RIPK1+TRADD+TRAF2/5) -> (TAB1/2/3+TAK1) -> IKK -> NFKBIA -> NFKB
- HIV gp120 to TNF-NFKB signaling pathway (N00441): Env -> TNFRSF1A -> (RIPK1+TRADD+TRAF2/5) -> (TAB1/2/3+TAK1) -> IKK -> NFKBIA -> NFKB
- HIV Nef to TNF-NFKB signaling pathway (N00442): Nef -> (RIPK1+TRADD+TRAF2/5) -> (TAB1/2/3+TAK1) -> IKK -> NFKBIA -> NFKB
- HIV Vpr/Nef/Tat to TNF-NFKB signaling pathway (N00443): (Vpr,Nef,Tat) -> NFKB
- CXCR4-GNAQ-PLCB/G-calcineurin signaling pathway (N00401): CXCL12 -> CXCR4 -> GNAQ -> (PLCB,PLCG) -> IP3 -> Ca2+ -> CALM == CN -> NFAT
- HIV gp120 to CXCR4-GNAQ-PLCB/G-calcineurin (N00432): Env -> (CXCR4,CCR5) -> GNAQ
- CXCR4-GNAI-PI3K-BAD signaling pathway (N00430): CXCL12 -> CXCR4 -> GNAI -> PI3K -> PIP3 -> AKT -| BAD
- HIV gp120 to CXCR4-GNAI-PI3K-BAD signaling pathway (N00431): Env -> (CXCR4,CCR5) -> GNAI
- CXCR4-GNB/G-RAC signaling pathway (N00433): CXCL12 -> CXCR4 -> GNB/G -> RAC -> PAK1 -> LIMK1 -> CFL
- HIV gp120 to CXCR4-GNB/G-RAC signaling pathway (N00434): Env -> (CXCR4,CCR5) -> GNB/G
- Antigen processing and presentation by MHC class I molecules (N00363): TAP1/2 == TAPBP == (PDIA3+CALR) -> (MHCI+B2M)
- HIV Nef to antigen processing and presentation by MHC class I molecules (N00461): Nef -| MHCI
- CDC25-Cell cycle G2/M (N00455): (ATM,ATR) -> CHEK1/2 -| CDC25B/C -> (CCNB+CDK1)
- HIV Vpr to CDC25-cell cycle G2M (N00456): Vpr == (DCAF1+DDB1+CUL4) -> ATR -> CHEK1 -| CDC25C -> (CCNB+CDK1)
- HIV Vpr to CDC25-cell cycle G2M (N00458): Vpr -| CDC25C
- HIV Vpr to cell cycle G2M (N00457): Vpr -| (CCNB+CDK1)
- WEE1-Cell cycle G2/M (N00459): ATR -> CHEK1 -> WEE1 -| (CCNB+CDK1)
- HIV Vpr to WEE1-cell cycle G2M (N00460): Vpr -> WEE1 -| (CCNB+CDK1)
- Crosstalk between extrinsic and intrinsic apoptotic pathways (N00146): (FASLG,TNFSF10) -> (FAS,TNFRSF10B) -> FADD -> (CASP8,CASP10) -> BID -> (BAX,BAK1) -> CYCS == APAF1 -> CASP9 -> (CASP3,CASP7)
- HIV Tat/Nef to crosstalk between extrinsic and intrinsic apoptotic pathways (N00448): (Tat,Nef) -> FASLG
- HIV Tat/Nef to crosstalk between extrinsic and intrinsic apoptotic pathways (N00449): (Tat,Nef) -> CASP8 -> BID -> (BAX,BAK1) -> CYCS == APAF1 -> CASP9 -> CASP3
- Intrinsic apoptotic pathway (N00098): (PMAIP1,BBC3,BAD,BCL2L11) -| (BCL2,BCL2L1) -| (BAX,BAK1) -> CYCS == APAF1 -> CASP9 -> (CASP3,CASP7)
- HIV Nef to intrinsic apoptotic pathway (N00452): Nef -| BAD
- HIV Tat to intrinsic apoptotic pathway (N00451): Tat -| (BCL2,BCL2L1)
- HIV Vpr to intrinsic apoptotic pathway (N00453): Vpr -> BCL2
- HIV Tat to intrinsic apoptotic pathway (N00450): Tat -> BAX
- HIV Vpr to intrinsic apoptotic pathway (N00454): Vpr -| BAX

[Diseases]
- HIV infection (H01563)
- Acquired immunodeficiency syndrome (AIDS) (H00406)

[Cross-references]
- PATH: hsa05170
- GN: T40001
